MNXR196264: (2E,6E)-farnesyl-diphosphate diphosphate-lyase [(+)-delta-selinene-forming]

Reaction: diphosphate (MNXM11) + (+)-delta-selinene (MNXM3258) = (2E,6E)-farnesyl diphosphate (MNXM1363833)
Mass and charge balanced.
Compounds:
- diphosphate (MNXM11; chebi:33019), HO7P2, charge -3, SMILES [H]OP(=O)([O-])OP(=O)([O-])[O-]
- (+)-delta-selinene (MNXM3258; chebi:49279), C15H24, charge 0, SMILES CC1=C2C=C(C(C)C)CC[C@@]2(C)CCC1
- (2E,6E)-farnesyl diphosphate (MNXM1363833; chebi:175763), C15H25O7P2, charge -3, SMILES CC(C)=CCC/C(C)=C/CC/C(C)=C/COP(=O)([O-])OP(=O)([O-])[O-]
EC numbers: 4.2.3.76 ((+)-delta-selinene synthase)

The same reaction in each source database:
- KEGG R09616 ((2E,6E)-farnesyl-diphosphate diphosphate-lyase [(+)-delta-selinene-forming]): trans,trans-Farnesyl diphosphate <=> (+)-delta-Selinene + Diphosphate
- MetaCyc RXN-13413: (2E,6E)-farnesyl diphosphate => a delta-selinene + diphosphate
- MetaCyc RXN-8566: (2E,6E)-farnesyl diphosphate => (+)-delta-selinene + diphosphate
- Rhea 25440: (2E,6E)-farnesyl diphosphate = delta-selinene + diphosphate
- Rhea 30423: (2E,6E)-farnesyl diphosphate = (+)-delta-selinene + diphosphate
- ModelSEED rxn16458 ((2E,6E)-farnesyl-diphosphate diphosphate-lyase [(+)-delta-selinene-forming]; (+)-delta-selinene synthase; R09616): Farnesyldiphosphate = PPi + H+ + (+)-delta-Selinene
- ModelSEED rxn23656 (RXN-13413.c): Farnesyldiphosphate = PPi + H+ + Delta-Selinenes
